Enzyme: glutathione gamma-glutamate hydrolase
EC 3.4.19.13
Class: Hydrolases > Acting on peptide bonds (peptidases) > Omega peptidases
Also called: glutathionase; gamma-glutamyltranspeptidase (ambiguous); glutathione hydrolase; GGT (gene name); ECM38 (gene name)

## Reaction
- (1) glutathione + H2O = L-cysteinylglycine + L-glutamate
- (2) a glutathione-S-conjugate + H2O = an (L-cysteinylglycine)-S-conjugate + L-glutamate

## Reactions in KEGG
- Glutathione + H2O <=> Cys-Gly + L-Glutamate (R00494)

## Substrates
- glutathione; H2O; glutathione-S-conjugate

## Products
- L-cysteinylglycine; L-glutamate; (L-cysteinylglycine)-S-conjugate

## Pathways
- Glutathione metabolism (map00480)
- Metabolic pathways (map01100)

## Comment
- This is a bifunctional protein that also has the activity of EC 2.3.2.2, gamma-glutamyltransferase. The enzyme binds its substrate by forming an initial gamma-glutamyl-enzyme intermediate, releasing the L-cysteinylglycine part of the molecule. The enzyme then reacts with either a water molecule or a different acceptor substrate (usually an L-amino acid or a dipeptide) to form L-glutamate or a product containing a new gamma-glutamyl isopeptide bond, respectively. The enzyme acts on glutathione, glutathione-S-conjugates, and, at a lower level, on other substrates with an N-terminal L-gamma-glutamyl residue. It plays a crucial part in the glutathione-mediated xenobiotic detoxification pathway. The enzyme consists of two chains that are created by the proteolytic cleavage of a single precursor polypeptide.

## Orthologs
- gamma-glutamyltranspeptidase / glutathione hydrolase / leukotriene-C4 hydrolase (GGT1_5, CD224, K18592): human GGT2, GGT1, GGT5; Arabidopsis GGT3, GGT4, GGT1, GGT2
- gamma-glutamyltranspeptidase / glutathione hydrolase (ggt, K00681): human GGT6, GGT1, GGT7, GGT5; budding yeast ECM38; E. coli ggt

## History
- EC 3.4.19.13 created 2011, modified 2019

## References
- Hanigan MH and Ricketts WA. Extracellular glutathione is a source of cysteine for cells that express gamma-glutamyl transpeptidase. Biochemistry 32:6302-6 (1993) PMID:8099811
- Carter BZ et al. Metabolism of leukotriene C4 in gamma-glutamyl transpeptidase-deficient mice. J Biol Chem 272:12305-10 (1997) PMID:9139674
- Suzuki H and Kumagai H. Autocatalytic processing of gamma-glutamyltranspeptidase. J Biol Chem 277:43536-43 (2002) PMID:12207027
- Okada T et al. Crystal structures of gamma-glutamyltranspeptidase from Escherichia coli, a key enzyme in glutathione metabolism, and its reaction intermediate. Proc Natl Acad Sci U S A 103:6471-6 (2006) PMID:16618936
- Boanca G et al. Autoprocessing of Helicobacter pylori gamma-glutamyltranspeptidase leads to the formation of a threonine-threonine catalytic dyad. J Biol Chem 282:534-41 (2007) PMID:17107958
- Okada T et al. Crystal structure of the gamma-glutamyltranspeptidase precursor protein from Escherichia coli. Structural changes upon autocatalytic processing and implications for the maturation mechanism. J Biol Chem 282:2433-9 (2007) PMID:17135273
- Grzam A et al. gamma-Glutamyl transpeptidase GGT4 initiates vacuolar degradation of glutathione  S-conjugates in Arabidopsis. FEBS Lett 581:3131-8 (2007) PMID:17561001
- Wickham S et al. Gamma-glutamyl compounds: substrate specificity of gamma-glutamyl transpeptidase enzymes. Anal Biochem 414:208-14 (2011) PMID:21447318
- Keillor JW et al. Gamma-glutamyl transpeptidase substrate specificity and catalytic mechanism. Methods Enzymol 401:449-67 (2005) PMID:16399402
